RANGAP1: pathway-derived functional interactions
Reactome functional interaction network. Organism: Homo sapiens.

- RANGAP1 acts on [activation, catalysis] RAN.
- RANGAP1 acts on [activation, same complex, shared input] XPO1.
- RANGAP1 acts on [activation] HDAC1, HDAC4, MDM2.
- RANGAP1 acts on [catalysis, same complex, shared input] AURKB, BIRC5, CDCA8, INCENP.
- RANGAP1 acts on [catalysis] SUMO2, SUMO3.
- RANGAP1 acts on and is acted on by [catalysis, same complex, shared input] UBE2I.
- RANGAP1 is acted on by [catalysis, same complex, same reaction, shared input] SUMO1.
- RANGAP1 is acted on by [catalysis, same complex, shared input] PLK1.
- RANGAP1 is acted on by [catalysis] CCNB1, CCNB2, CDK1, ESPL1.
- RANGAP1 is functionally linked, without direction, to [same complex, same reaction, shared input] CDC42, DIAPH2.
- RANGAP1 is functionally linked, without direction, to [same complex, shared input] AHCTF1, B9D2, BUB1, BUB1B, BUB3, CDC20, CDCA5, CENPA, CENPC, CENPE, CENPF, CENPH, CENPI, CENPK, CENPL, CENPM, CENPN, CENPO, CENPP, CENPQ, CENPS, CENPT, CENPU, CKAP5, CLASP1, CLASP2, CLIP1, DSN1, DYNC1H1, DYNC1I1, DYNC1I2, DYNC1LI1, DYNC1LI2, DYNLL1, DYNLL2, EML4, ERCC6L, ITGB3BP, KIF18A, KIF2A, KIF2B, KIF2C, KNL1, KNTC1, MAD1L1, MAD2L1, MAPRE1, MIS12, NDC80, NDE1, NDEL1, NSL1, NUDC, NUF2, NUP107, NUP133, NUP153, NUP160, NUP210, NUP37, NUP43, NUP85, NUP98, PAFAH1B1, PDS5A, PDS5B, PMF1, PP7052, PPP1CC, RAD21, RANBP2, RCC2, RPS27, SEC13, SEH1L, SGO1, SGO2, SKA1, SKA2, SMC1A, SMC3, SPC24, SPC25, SPDL1, STAG1, STAG2, TAOK1, WAPL, ZW10, ZWILCH, ZWINT.
- RANGAP1 is functionally linked, without direction, to [same complex] AAAS, NDC1, NUP155, NUP188, NUP205, NUP214, NUP35, NUP42, NUP50, NUP54, NUP58, NUP62, NUP88, NUP93, POM121, POM121C, RAE1, TPR.
- RANGAP1 is functionally linked, without direction, to [same reaction] PIAS3, RANBP1.